Pathway figure: Major and minor metabolic routes of ginsenoside Rb1 (; )
Paper: Significant difference in active metabolite levels of ginseng in humans consuming Asian or Western diet: the link of enteric microbiota. Jin-Yi Wan, et al. Biomed Chromatogr. ;31(4):10.1002/bmc.3851. PMC5339059, F5

Caption: Major and minor metabolic routes of ginsenoside Rb1 (; ). Compound K, a major metabolite of ginsenoside Rb1, can be further biotransformed to protopanaxadiol (PPD) or possibly other compounds. Ginsenoside Rh2, including both 20S- and 20R- stereoisomeric forms, was detected in feces samples as a minor metabolite via another metabolic pathway from ginsenoside Rb1 and Rg3.
